EHD3, Ehd3p (Saccharomyces cerevisiae S288c)

Lipid-related gene in the LIPID MAPS Proteome Database (LMP007310). Gene ID 851606. UniProt P28817.

Synonyms: -
EC Number: 3.1.2.4
KEGG pathways: Carbon metabolism; Metabolic pathways; Propanoate metabolism
Reactome pathways: Branched-chain amino acid catabolism
GO function: 3-hydroxyisobutyryl-CoA hydrolase activity (IDA)
GO process: valine catabolic process (IEA)
GO component: mitochondrion (IDA)
Domains: ClpP/crotonase-like domain; Crotonase_core_superfam; Enoyl-CoA hydratase/isomerase, conserved site